The Chloroplast Trigalactosyldiacylglycerol-5 (TGD5) Family. (TC 8.A.86)
============================================================

Transporter Classification Database family. Class 8: Accessory Factors Involved in Transport; subclass 8.A: Auxiliary transport proteins.

TGD5 facilitates lipid transfer from the outer to the inner plastid envelope by bridging TGD4 (TC# 1.B.82.1.1) with the TGD1,2,3 transport complex (3.A.1.27.1.2). TGD5 is required for endoplasmic reticulum-to-plastid lipid trafficking as part of the eukaryotic pathway of thylakoid lipid assembly (Fan et al. 2015). Disruption of TGD5 results in phenotypic effects similar to those for tgd1,2,3,4 mutants, including deficiency of ER-derived thylakoid lipids, accumulation of oligogalactolipids, and triacylglycerol. Genetic analysis indicated that TGD4 is epistatic to TGD5 in ER-to-plastid lipid trafficking, whereas double mutants of a null tgd5 allele with tgd1-1 or tgd2-1 showed a synergistic embryo-lethal phenotype. TGD5 is a small glycine-rich protein that is localized in the envelope membranes of chloroplasts. Coimmunoprecipitation assays suggested that TGD5 physically interacts with TGD1, TGD2, TGD3, and TGD4. Collectively, these results suggest that TGD5 facilitates lipid transfer from the outer to the inner plastid envelope by bridging TGD4 with the TGD1,2,3 transporter complex (Fan et al. 2015).